Events in order:
1. Molecular initiating event: Activation, Nicotinic acetylcholine receptor [molecular level]
2. Key event: Increase, Mitochondrial dysfunction [cellular level]
3. Key event: impaired, Hive thermoregulation [population level]
4. Key event: Weakened, Colony [population level]
5. Adverse outcome: Death/Failure, Colony [population level]

Causal links:
- Activation, Nicotinic acetylcholine receptor leads to Increase, Mitochondrial dysfunction (adjacent)
- Increase, Mitochondrial dysfunction leads to impaired, Hive thermoregulation (adjacent)
- impaired, Hive thermoregulation leads to Weakened, Colony (adjacent)
- Weakened, Colony leads to Death/Failure, Colony (adjacent)

Name: Nicotinic acetylcholine receptor activation contributes to impaired hive thermoregulation and leads to colony loss/failure
Adverse outcome pathway 79, AOP-Wiki. Short name: nAChR activation - colony loss 3

Evidence for chemical initiation (Activation, Nicotinic acetylcholine receptor):
Text from LaLone et al. (2017) Weight of evidence evaluation of a network of adverse outcome pathways linking activaiton of the nicotinic acetylcholine receptor in honey bees to colony death. Science of the Total Environment 584-585, 751-775:
"The nicotinoids and neonicotinoids are both agonists of the nAChR
(Tomizawa and Casida, 2003); however, neonicotinoids are the primary
chemicals considered in the AOPs relevant to bees.
The potency of a nAChR agonist is dependent on the receptor subunit
composition, structurally important amino acid residues at the
binding site, and the ionization status of the chemical at physiological
pH (Tomizawa and Casida, 2003; Dani and Bertrand, 2007). For example,
nicotine is a classical vertebrate nAChR agonist; however, it has relatively
low affinity (and insecticidal activity) for the invertebrate
nAChR. Due to ionization, nicotine is poor at passing though the ion-impermeable
barrier surrounding the insect central nervous system(CNS;
Tomizawa and Casida, 2003). Conversely, non-ionizable neonicotinoids
readily translocate into the insect CNS and have high affinity for the
nAChR (e.g., Drosophila nAChR IC50 4.6 nM imidacloprid), with limited
or no binding activity to vertebrate nAChR (Tomizawa and Casida,
2003). Various studies have demonstrated that similarities and differences
in key amino acid residues in the ligand binding domain across
species can lead to structural and binding site differences that dictate
chemical interaction with the receptor (Dani and Bertrand, 2007;
Matsuda et al., 2009; Tomizawa and Casida, 2009; Jones and Sattelle,
2010; LaLone et al., 2016). Due to the intended insecticidal action of
neonicotinoids, a growing number of studies have been conducted to
evaluate potential adverse effects in non-target species such as honey
bees exposed to neonicotinoids, particularly imidacloprid, clothianidin,
and thiamethoxam. Some of the results of these studies are included
in subsequent AOP descriptions."